MNXR110516: R06764

Reaction: beta-Keto-L-tyrosyl-[pcp] = 2-Hydroxy-beta-keto-L-tyrosyl-[pcp]
Not balanced or not checked.
Compounds:
- beta-Keto-L-tyrosyl-[pcp] (MNXM5642; chebi:32326), C9H8NO3S*, charge 0, SMILES [*]SC(=O)[C@@H](N)C(=O)C1=CC=C(O)C=C1
- 2-Hydroxy-beta-keto-L-tyrosyl-[pcp] (MNXM6727; chebi:31083), C9H8NO4S*, charge 0, SMILES [*]SC(=O)[C@@H](N)C(=O)C1=CC=C(O)C=C1O

The same reaction in each source database:
- KEGG R06764: beta-Keto-L-tyrosyl-[pcp] <=> 2-Hydroxy-beta-keto-L-tyrosyl-[pcp]
- ModelSEED rxn07163 (R06764): beta-Keto-L-tyrosyl-[pcp] = 2-Hydroxy-beta-keto-L-tyrosyl-[pcp]
